Candidate Homo sapiens genes, from OCR of the figure and alias matching: MIR544A, KLF4, YWHAZ

Caption: Diagram describing the linear signaling pathway involved in cervical cancer progression.
Paper: Transcription factor KLF4 regulates microRNA-544 that targets YWHAZ in cervical cancer. Langyong Mao, et al. Am J Cancer Res. 2015;5(6):1939-1953. PMC4529615, F7
Pathway figure: Diagram describing the linear signaling pathway involved in cervical cancer progression
